Complex: B23-NPM3 complex
Species: Homo sapiens
Database: CORUM
Description: NPM3 interacts with Nucleophosmin to inhibit ribosome biogenesis.
Synonyms: NPM1-NPM3 complex
Functions: ribosome biogenesis
Cell line: HeLa cells
Purification: fluorescence microscopy
Reference: PMID 15596447

Subunits (2):
- NPM3 (nucleophosmin/nucleoplasmin 3): Nucleoplasmin-3
- NPM1 (nucleophosmin 1): Nucleophosmin
